# Alternative pathway pathogen cell-bound C5 convertase complex C3bBbC3bP
Organism: Mus musculus
Complex Portal accession: CPX-5897
Assembly: Heterotrimer

A serine-type endopeptidase complex of the alternative pathway of complement activation of the innate immune system. Cleaves Complement C5 precurser (P06684) into anaphylatoxin C5a (P06684-PRO_0000005994) and Complement C5b (P06684-PRO_0000005991, P06684-PRO_0000005995). Only occurs bound to pathogen cells and to target cells via its reactive thioester moiety. Properdin-binding stablises C3bBbC3b convertase (CPX-5895) and prevents its inactivation by Factor H (P06909). Following properdin dissociation the complex combines with C5b, C6 (E9Q6D8), C7 (D3YXF5), C8A (Q8K182), C8B (Q8BH35) & C8G (Q8VCG4) and C9 (P06683) to form the Membrane Attack Complex (CPX-6159).

Properties: The alternative pathway is continuously activated at a low level. C3 precursor is first processed by the removal of 4 Arg residues and spontaneous hydrolysis due to the breakdown of the internal thioester bond forms C3(H2O) (disulfide bonded P01027-PRO_0000005919 & P01027-PRO_0000005918). C3(H2O) subsequently binds factor B that is cleaved by Factor D (P03953) into 2 fragments: CFBa and CFBb. CFBb, a serine protease, then combines with complement factor C3(H2O) or C3b to generate the C3 or C5 convertases. Proteolytic cleavage of C3 to C3b is accompanied by large conformational changes that result in the exposure of cryptic binding sites required for convertase assembly and regulation. This includes a significant movement of the thioester-bond-containing domain through which C3b attaches to target surfaces.

Gene Ontology: cytoplasmic side of Golgi membrane (GO:0098548); positive regulation of opsonization (GO:1903028); complement activation (GO:0006956); positive regulation of immune response (GO:0050778); serine-type endopeptidase activity (GO:0004252)

Components:
1. the complex Alternative pathway C3 convertase complex C3bBb (CPX-5894), 5 copies
2. the complex Complement C3b complex (CPX-988), 5 copies
3. Cfp (Properdin, UniProt P11680), 2 copies

All protein subunits: C3, Cfb, Cfp
EC: 3.4.21.47
Evidence: biological system reconstruction evidence based on inference from background scientific knowledge used in manual assertion (ECO:0005547)
References: PMID 27782331, PMID 27031863, PMID 2909614, PMID 16301317, PMID 23901101, PMID 26489954